Left side:
- trans-4-hydroxy-L-proline [trans-4-hydroxy-L-proline zwitterion] (outside): CHEBI:58375; formula C5H9NO3, charge 0; SMILES O=C([O-])[C@@H]1C[C@@H](O)C[NH2+]1
- L-alanine [L-alanine zwitterion] (inside): CHEBI:57972; formula C3H7NO2, charge 0; SMILES C[C@H]([NH3+])C(=O)[O-]
- Na(+) [sodium(1+)] (outside): CHEBI:29101; formula Na, charge 1; SMILES [Na+]
Right side:
- trans-4-hydroxy-L-proline [trans-4-hydroxy-L-proline zwitterion] (inside): CHEBI:58375; formula C5H9NO3, charge 0; SMILES O=C([O-])[C@@H]1C[C@@H](O)C[NH2+]1
- L-alanine [L-alanine zwitterion] (outside): CHEBI:57972; formula C3H7NO2, charge 0; SMILES C[C@H]([NH3+])C(=O)[O-]
- Na(+) [sodium(1+)] (inside): CHEBI:29101; formula Na, charge 1; SMILES [Na+]
Reaction SMILES (left to right): O=C([O-])[C@@H]1C[C@@H](O)C[NH2+]1.C[C@H]([NH3+])C(=O)[O-].[Na+]>>O=C([O-])[C@@H]1C[C@@H](O)C[NH2+]1.C[C@H]([NH3+])C(=O)[O-].[Na+]
Status: approved, transport across a membrane, chemically balanced.

Enzymes curated in Swiss-Prot (3 proteins, 3 organisms):
- Mus musculus (Mouse): Slc1a4, Neutral amino acid transporter A (O35874; experimental; PMID:30185558)
- Bos taurus (Bovine): SLC1A4, Neutral amino acid transporter A (A2VDL4; by similarity)
- Homo sapiens (Human): SLC1A4, Neutral amino acid transporter A (P43007; by similarity)

Literature: PMID:30185558

These participants make up RHEA:84335: trans-4-hydroxy-L-proline(out) + L-alanine(in) + Na(+)(out) = trans-4-hydroxy-L-proline(in) + L-alanine(out) + Na(+)(in)
